Pathway: nucleotide-sugar metabolism
Organism: Escherichia coli O157:H7

Class: Carbohydrate metabolism

Member: UTP--glucose-1-phosphate uridylyltransferase, gene galF (Z3205), UniProt P0AAB7, EC 2.7.7.9
  alpha-D-glucose 1-phosphate + UTP + H(+) = UDP-alpha-D-glucose + diphosphate [RHEA:19889]
